Type: synthetic organic

Targets:
5-HT1A receptor [HTR1A] (agonist, full agonist; pKi 9.3; human; PMID 9205951)
5-HT1B receptor [HTR1B] (agonist, full agonist; pKi 9.2; human; PMID 10513577)
5-HT1D receptor [HTR1D] (agonist; pKi 9.0; human; PMID 9855638)

Ligand: L-694,247